Organism: Ruminiclostridium cellulolyticum (strain ATCC 35319 / DSM 5812 / JCM 6584 / H10) (Clostridium cellulolyticum)

Sub-pathway: 4-methyl-5-(2-phosphoethyl)-thiazole from 5-(2-hydroxyethyl)-4-methylthiazole
Step 1 of 1: Hydroxyethylthiazole kinase, gene thiM (Ccel_1990), UniProt B8I3J5, EC 2.7.1.50
  5-(2-hydroxyethyl)-4-methylthiazole + ATP = 4-methyl-5-(2-phosphooxyethyl)-thiazole + ADP + H(+) [RHEA:24212]
  Cofactors: Mg(2+)
  Function: Catalyzes the phosphorylation of the hydroxyl group of 4-methyl-5-beta-hydroxyethylthiazole (THZ).
  Evidence for the pathway: by sequence model

Sub-pathway: thiamine phosphate from 4-amino-2-methyl-5-diphosphomethylpyrimidine and 4-methyl-5-(2-phosphoethyl)-thiazole
Step 1 of 1: Thiamine-phosphate synthase, gene thiE (Ccel_1989), UniProt B8I3J4, EC 2.5.1.3
  2-[(2R,5Z)-2-carboxy-4-methylthiazol-5(2H)-ylidene]ethyl phosphate + 4-amino-2-methyl-5-(diphosphooxymethyl)pyrimidine + 2 H(+) = thiamine phosphate + CO2 + diphosphate [RHEA:47844]
  2-(2-carboxy-4-methylthiazol-5-yl)ethyl phosphate + 4-amino-2-methyl-5-(diphosphooxymethyl)pyrimidine + 2 H(+) = thiamine phosphate + CO2 + diphosphate [RHEA:47848]
  4-methyl-5-(2-phosphooxyethyl)-thiazole + 4-amino-2-methyl-5-(diphosphooxymethyl)pyrimidine + H(+) = thiamine phosphate + diphosphate [RHEA:22328]
  Cofactors: Mg(2+)
  Function: Condenses 4-methyl-5-(beta-hydroxyethyl)thiazole monophosphate (THZ-P) and 2-methyl-4-amino-5-hydroxymethyl pyrimidine pyrophosphate (HMP-PP) to form thiamine monophosphate (TMP).
  Evidence for the pathway: by sequence model

Pathway: thiamine diphosphate biosynthesis (cofactor biosynthesis) in Ruminiclostridium cellulolyticum (strain ATCC 35319 / DSM 5812 / JCM 6584 / H10) (Clostridium cellulolyticum).
